Pathway figure: Schematic presentation of the role of USP45 in melanoma cells
Paper: USP45 Represses Melanoma Development by Deubiquitinating and Stabilizing Tumor Suppressor MRGPRF. Wancong Zhang, et al. Adv Sci (Weinh). 2025 Oct;12(40). PMC12561219, F10
Possible Homo sapiens genes, matched automatically to the figure's text: MRGPRF, USP45, MTOR
Possible Mus musculus genes, matched automatically to the figure's text: Mrgprf, Usp45, Mtor

Caption: Schematic presentation of the role of USP45 in melanoma cells. MRGPRF is ubiquitinated by an uncharacterized E3 ligase, promoting its degradation via the proteasome. USP45 deubiquitinates and stabilizes MRGPRF, which in turn interferes with the formation of p110γ/p101 complex, thereby repressing the oncogenic PI3K/AKT pathway. This pathway inhibition leads to increased apoptosis and reduced proliferation, cell cycle progression, migration, and invasion of melanoma cells
